Reaction: H(+) (MNXM1) + (R)-N-methylcoclaurine (MNXM6558) + O2 (MNXM735438) + NADPH (MNXM738702) + (S)-N-methylcoclaurine (MNXM934) = berbamunine (MNXM3218) + NADP(+) (MNXM5) + 2 H2O (WATER)
Mass and charge balanced.

The same reaction in each source database:
- ModelSEED: 2 H2O + NADP + Berbamunine = NADPH + O2 + H+ + (S)-N-Methylcoclaurine + (R)-N-Methylcoclaurine
- ModelSEED: NADPH + O2 + H+ + (S)-N-Methylcoclaurine + (R)-N-Methylcoclaurine = 2 H2O + NADP + Berbamunine

Names: (S)-N-methylcoclaurine, NADPH:oxygen oxidoreductase (C-O phenol-coupling); (S)-N-methylcoclaurine oxidase (C-O phenol-coupling); (S)-N-methylcoclaurine, NADPH:oxygen oxidoreductase (C-O; (S)-N-methylcoclaurine,NADPH:oxygen oxidoreductase (C-O phenol-coupling); R04694; berbamunine synthase; phenol-coupling); 1.1.3.34-RXN.v
EC numbers: 1.14.21.3 (Transferred entry: 1.14.19.66)
Source identifiers: ModelSEED rxn03210, ModelSEED rxn16896
MetaNetX MNXR148907
